# hsa-miR-103a-3p

Organism: Homo sapiens
Source: DIANA-TarBase

Experimentally supported targets (950):
PLAGL1, TMEM256-PLSCR3, IQGAP1, ADAR, TBL1XR1, ERG28, CINP, NFKB1, CLOCK, SLC16A3, MGAT1, TRABD, PICALM, COG1, DDX24, NQO1, UBR4, PERP, TAGLN2, DICER1, SRSF3, NECTIN1, ELK3, BTBD7, N4BP1,
BZW2, H2BC5, DNAJC5, C6orf120, TSHZ1, SLC52A2, TOP2B, RBPMS2, RAI14, H2BC11, MYH9, UBN1, KMT2D, PGAP6, FSCN1, PURA, NPLOC4, ALDH6A1, EMP1, BRD1, POLD1, GSK3B, PLEC, SIK3, DCAF1,
CARM1, ARMC1, GRAMD2B, PAWR, CELF1, SHISA5, RAB1B, GNA11, JOSD2, CELSR1, PSMD2, PTGFRN, CLU, PRXL2A, HHIP, CDC50A, MYOF, CCT4, CD200R1, SH2D3C, AKAP11, USP14, SGMS2, AKT2, GADD45A,
KMT2A, SEPTIN9, YWHAB, RORA, MMP14, CNKSR3, NUAK1, SEC61A1, SMARCC2, SRPX, GOLT1B, AHNAK, PPFIBP1, ARSJ, TGIF2, FAT4, SMG1, COPG2, EPHA2, BOD1L1, SUFU, LETM1, DYSF, SORL1, RSU1,
ALAS1, COLGALT1, DYRK2, TNFRSF21, MRPL12, SCAMP2, EFNA1, ELK4, CHRNA10, ASPH, BUB1, DLD, MAP3K3, ZDHHC16, GCC2, RPS3, RAPGEF3, TRIM8, PPP1CB, PGRMC1, SLC25A10, IDH1, NRIP1, PCBP1, CRLS1,
SLC61A1, CCNF, UBTD1, CEBPZOS, PRR3, BCAP29, NCOA6, COG8, SAE1, ZNRF2, CYRIB, TTYH3, ACADVL, MAP3K11, PSMC4, PRKAR2B, CLSTN1, MRTFB, TUBA1A, PBDC1, ANKRD50, CHMP1B, CUL4B, H2BC9, PDGFA,
ADD1, RNF123, B4GAT1, CERS2, SPRY4, PLOD3, RIN2, DLAT, RAMAC, SNX8, SNX5, BAZ2A, XPO7, SPATS2, FNDC4, TNFRSF11A, CSNK2A1, BTBD3, AP1S1, SF3A2, BTBD1, ETS2, SON, HERC1, LOXL2,
FOCAD, ATP13A2, CREBRF, ZYG11B, MAGED1, PLXNA4, ARL2, CD48, MBNL1, ARL1, EIF4G2, KCNN4, SIPA1L1, SEC22C, H2BC15, C12orf57, TAOK2, BCAM, INF2, ABL2, FERMT2, MED14, SNX6, APLP2, RPL35,
TOMM34, NFIX, ESYT2, ZNF687, MCRS1, CMIP, ZYX, ECSCR, KLF5, PLEKHA1, RAB1A, TRIM35, TRIM44, CHD4, KPNA6, RNF31, BTG2, ACSL4, PRPF8, SDCBP, APBB2, ENTPD4, AP3D1, FRYL, ANKRD17,
EIF4G1, NPTX2, TRIP12, XRN1, CDIPT, BCL2L13, HECTD1, RGS5, FRMD4A, DNHD1, RNH1, ARHGEF15, RHBDD3, FASN, DUSP6, ARHGAP17, CCDC85C, PPM1F, TMEM115, FUBP1, NFIA, PSMD3, SLC18A2, PPP1R12A, ARMC5,
CRYBG1, FGF2, NUP210, FBXO46, ADISSP, C5orf24, MYO1D, IMP3, ZFP36L2, TNFRSF10D, F2R, CDKN1A, SH2B3, FBXW7, RPA1, DSE, TNIP2, SEC13, CD276, RAB3GAP2, MRPL4, MYC, UROD, CDC42SE2, MAPK14,
DST, PIP4K2B, GAS2L3, PINK1, MAPK9, ZNF710, RUSF1, METAP2, CHMP3, NICOL1, ACBD5, AGO1, DAG1, TAF6, TMEM167B, CNDP2, PHF19, ORAI2, ADCY6, MYO10, PABPN1, SPTAN1, SH3GLB1, RNPEP, CAPN15,
TOGARAM2, ALDH4A1, TMEM184B, MARCKSL1, TTC31, ZC3H7B, CFL1, CHN1, LRP5, EIF5, PPP1R18, ARAP1, ABCA3, XRN2, UBQLN2, RWDD1, RB1CC1, INTS15, ZCCHC3, HK1, RAVER1, C2CD2, UPF2, ZNF618, MOGS,
KIF21A, RBL1, SLC5A3, KAT6A, TM9SF1, NIN, PLAUR, CCNA2, PAM, KTN1, IP6K1, NR2F6, DHRS7, OTUD4, AGPAT5, TUBA1C, FARSA, CHD2, IFNGR2, SHISA4, ABCF2, MGST1, NDUFS2, ANKRD52, PALM2AKAP2,
TSPAN3, SYVN1, RBSN, RHOBTB1, GIGYF1, NUDCD1, MTHFD2, INPP4A, PML, TOR4A, HSD17B12, DYNC1H1, KRT18, SULF2, CDK6, FLNC, RBFOX2, ARF1, MED12, TNS3, PM20D2, ST6GAL1, NELFA, RAB11FIP3, CCSER1,
EIF2AK4, TMEM39B, SNCG, ATG9B, FEN1, HUWE1, SF3B3, ARL10, RPL4, TTLL12, UBE2T, SLC38A1, CAPNS1, TBC1D8, VPS33B, NID1, SRSF2, H2BC17, TUBA1B, PLXNB2, GLCE, CFAP298, CNOT6, AGPAT1, FDFT1,
THRA, DPM3, RNF24, KIFC3, ARHGAP21, DNAJB4, TIE1, RPS6KA3, LRRC41, RPAP1, CCDC50, BECN1, RSBN1, RNF20, USP42, RAVER2, ZBTB20, TNFRSF14, NSUN4, LRRC59, SLC39A6, ATP13A3, DUSP1, COPA, SEMA6B,
CDR2L, SNRK, DIAPH1, RBM15B, POMT2, GBF1, MARCHF4, CEP164, CRTAP, HSPA5, SCAF4, TOP3A, RASSF8, MAPKBP1, ZSWIM8, MTCL2, GPSM1, PCSK7, AP2A2, REV3L, WASF2, SRM, RAI1, CD9, AGFG1,
VRK3, PRKAR2A, MORF4L2, DEPP1, VPS13D, STAT2, SIGMAR1, GADD45GIP1, PALM, POM121C, PLEKHF2, ATP2B1, MAP4, KLHL18, IMMT, ENHO, PPP4C, PLA2G15, ACTB, LRRC61, FLOT1, OS9, CTSA, EXOC4, FOXK1,
SLC25A24, FRY, FAM43A, ITGA6, POLR1B, UBE2J1, REG3G, TAB2, ASGR1, SH3PXD2A, MCM7, SEPHS2, LAPTM4A, WDHD1, NSMAF, IGFBP2, ARHGEF1, LRSAM1, BTBD2, DESI1, ZNF780B, PLS3, MED11, MAT2B, LRP10,
TIMP2, PLEKHM2, PRPF40A, IER3, RBM23, SF1, PTPRK, TMEM250, TP53, PHLDA3, RNF19B, EGLN2, TMEM123, RASIP1, ZNF362, CHD3, ZDHHC24, RIOK3, PRPF6, SMPD1, PTPN18, CHP1, FHL1, KLF7, PTP4A2,
GAPVD1, ACTG1, CCT7, RPL5, PGD, ENSG00000255103, CD59, MAP3K12, TMEM126A, TCIRG1, THEM6, PURB, SCARB1, WLS, SEC14L1, SLC35B2, CDC37, THOP1, PHACTR4, NOP9, FGD4, FGFRL1, GSPT1, KHSRP, TACC1,
CLCN3, LATS1, KLHL36, TM4SF1, REXO2, SCRIB, CHUK, BIRC6, TRAK1, MBOAT2, SRRM2, PRDX4, WEE1, TLNRD1, MAP1B, ITPR3, ELP2, NUP214, ETV6, STOM, MTMR4, TLE2, GIT1, GNL3, MARCKS,
NUCLEOLIN, SCAP, LRRC8A, SEC24C, PNPLA2, ANKS1A, G3BP1, SKI, PDIA6, GDE1, SNRNP200, MIB1, MGP, ADGRA3, TMEM11, IRF2BP2, FZD6, DOCK6, RGS4, SEC31A, JUN, NOS3, TMEM43, ZBED1, HTRA1,
GGA2, OAS3, ARAP3, PRKACA, MMD, PUF60, H2BC3, KCTD12, NTN4, ARCN1, BMPR2, ARL5A, SSRP1, PRRC1, EIF2B2, NBR1, PPP6R1, VPS53, TM9SF2, RC3H1, CLDN5, DCUN1D1, TLN1, MTDH, WDR6,
ATP8B2, TP53I11, UBR3, PACS1, CBX5, DHX33, CDC42EP1, VPS51, SFT2D3, ADI1, KLF6, HYAL2, GTSE1, NACC1, RCAN1, ABHD6, NLRP1, TCP1, MT1E, HERC3, COPB1, RTL8B, BACC1, HMGA1, CDCA7L,
SGPP2, AFDN, SFPQ, SLC35A4, HSPH1, FLT1, GRN, MAP3K21, EFEMP2, DNAAF9, FANCF, MGAT2, TBCC, ZBTB22, CTNNA1, SPAG9, CAP1, TMEM109, TXNRD3, LDOC1, BRD2, SLC6A8, GARS1, PPP2R5D, CACNA2D1,
CCN2, CENPO, NDST1, AKAP13, H4C6, MYCBP2, NDUFV1, PRPF31, NRBP1, APLN, FRMD4B, MAPKAPK3, TRAF3, DDIT4, COPS7A, TEPSIN, TRAPPC1, ILF3, IST1, TMBIM1, ZDHHC8, RRP12, H2BC7, H2BC8, FADD,
MAST2, HNRNPA0, EPM2AIP1, MIGA2, COL4A1, ZBED4, GLTP, SLC9A1, MAPRE1, CTNNB1, RBM14, ATF6, STAM, H2AZ2, CHD8, TMEM101, QKI, MEPCE, CYB561A3, TNFRSF1B, EEF1B2, JADE1, RBM12, IL6ST, NAB1,
JOSD1, EXTL3, GUCD1, SIL1, RAB4A, ABHD17B, ZHX1, FMNL3, PCNX3, PIK3CG, KPNA1, TNPO3, ARL8A, YTHDF2, MRPS23, DUS1L, YEATS2, NLN, SEC24D, CCN1, SCG2, GLS, TGFB1, TMEM44, DNM2,
ATF7, FBXO5, USP34, NAPA, TOB2, TTC19, PRKAA1, FASTKD4, ASH1L, PRRC2B, C19orf48P, GEMIN8, CYFIP1, FANCA, NAA38, KLHL9, RTN3, CDK12, FBXO10, LATS2, MMRN1, PLK1, TXLNA, MKKS, RNF217,
HADHA, C2CD5, PTBP3, RNPEPL1, AARS1, S1PR1, ABCB1, GLE1, CCT8, MAP1S, ALB, CSE1L, KCTD10, HNRNPUL2, CSNK1A1, PER1, ENG, TNRC18, TSPAN14, PRKCSH, EIF2AK1, MPZL3, STT3A, RTCB, DENND4B,
IL24, ATP1B3, ORAI1, PAG1, WASHC5, HIKESHI, CCNT1, C3, GATD3, SPATA13, ZDHHC4, CD80, NDUFS8, PEA15, DRAM2, SAMD4A, MED24, FBRS, LAMC1, PI4KB, MFNG, PCBD1, MYO1C, CCNG1, UTP18,
MDH2, MYADM, RAB7A, PRKCA, HAPSTR1, DDX3X, ATP5F1EP2, HIPK1, CKAP5, LRPPRC, ARID1A, MAT2A, TMEM134, CTNND1, KDM6A, AGPAT3, NOTCH2, SNAPC5, ZCCHC2, MDFI, ADK, ZFP36L1, TGFBR2, INPPL1, OGT,
NECTIN3, NDEL1, CHLSN, XXbac-BPG32J3.20, CNOT10, ZC3HAV1L, IER5L, CHPF2, KIF5B, ARSB, CHST14, DPYSL2, SPCS3, VCP, SGSM3, RNF19A, CAPN1, PHIP, KLC1, BCAR1, PKN1, GFOD2, MPST, SUN2, IGF1R,
CD2AP, PTPRB, H3C12, RTL8C, PHF3, CAD, VMP1, PLAGL2, CREBBP, AGO2, APP, TUBGCP4, B3GNT2, HJURP, OGFOD1, GPI, KDM2A, DAB2IP, RACGAP1, C11orf58, SETD1A, FLOT2, ABHD14A-ACY1, GPC1, ARHGEF2,
PIGS, NOL4L, ZSWIM9, CCNB1, H2BC4, RECK, CHSY1, RAB3B, MOV10, TRRAP, ZNF521, ST6GALNAC4, CIZ1, PLOD1, BOLA3, AP2M1, PGAM5, CLASP1, MPRIP, GSN, LTBR, ABL1, RPN1, LIMD2, HPS3,
MIDN, SEC24B, H2BC13, DIPK1B, FAM219A, STARD8, CRIM1, DAPK1, PTAR1, ATL2, IRF4, SERPINE1, RAB11B, TLE3, CMPK1, UBOX5, DDX54, NFE2L3, GTF2H4, RBM4, H2BC10, INSIG1, XPO1, CPAP, BACE2
